MNXR167586: reaction in the MetaNetX namespace

Reaction: 3-oxohexadecanoyl-CoA + H(+) + NADPH = (3R)-hydroxyhexadecanoyl-CoA + NADP(+)
Mass and charge balanced.

The same reaction in each source database:
- Rhea 39163: 3-oxohexadecanoyl-CoA + NADPH + H(+) = (3R)-hydroxyhexadecanoyl-CoA + NADP(+)
